CTP biosynthesis via de novo pathway in Rickettsia bellii (strain RML369-C)

Class: Pyrimidine metabolism

Sub-pathway: UDP from UMP (UMPK route)
Step 1 of 1: Uridylate kinase, gene pyrH (RBE_1131), UniProt Q1RHF2, EC 2.7.4.22
  UMP + ATP = UDP + ADP [RHEA:24400]
  Regulation: Inhibited by UTP.
  Location: Cytoplasm
  Function: Catalyzes the reversible phosphorylation of UMP to UDP.
  Evidence for the pathway: by sequence model

Sub-pathway: CTP from UDP
Step 2 of 2: CTP synthase, gene pyrG (RBE_0989), UniProt Q1RHU4, EC 6.3.4.2
  UTP + L-glutamine + ATP + H2O = CTP + L-glutamate + ADP + phosphate + 2 H(+) [RHEA:26426]
  L-glutamine + H2O = L-glutamate + NH4(+) [RHEA:15889]
  UTP + NH4(+) + ATP = CTP + ADP + phosphate + 2 H(+) [RHEA:16597]
  Regulation: Allosterically activated by GTP, when glutamine is the substrate; GTP has no effect on the reaction when ammonia is the substrate. The allosteric effector GTP functions by stabilizing the protein conformation that binds the tetrahedral intermediate(s) formed during glutamine hydrolysis. Inhibited by the product CTP, via allosteric rather than competitive inhibition.
  Evidence for the pathway: by sequence model
